Ras association domain-containing protein 2 (gene RASSF2, UniProt P50749, HMDBP08524, locus 20p13)

Organism: Homo sapiens
Location: Nucleus
General function: Involved in signal transduction
Specific function: Potential tumor suppressor. Acts as a KRAS-specific effector protein. May promote apoptosis and cell cycle arrest
Domains: RA (PF00788)

Associated metabolites
Guanosine triphosphate

Gene Ontology
Function: protein binding; binding
Process: biological regulation; regulation of biological process; regulation of cellular process; signal transduction

References
PMID 14702039, PMID 15489334, PMID 19369195, PMID 11780052, PMID 17974005, PMID 16959974, PMID 8724849, PMID 12732644, PMID 16012945, PMID 15569673